Relations of Homo sapiens SLC18B1 in Comparative Toxicogenomics Database, through Pathway Commons
Pathway Commons computed the links between genes from records about chemicals. Many just mean that two genes share a chemical or a treatment in the cited papers.

SLC18B1 has its expression controlled by NOG [PMID 27188386].
SLC18B1 is affected by 2,3,7,8-tetrachlorodibenzodioxine [PMID 20106945, 21632981]; AM-251 [PMID 16500647]; FR900359 [PMID 37730182]; N(alpha)-methyl-L-tryptophan [PMID 31054353]; acrylamide [PMID 32763439]; all-trans-retinoic acid [PMID 21934132]; aristolochic acid A [PMID 33212167]; calcitriol [PMID 21592394]; copper(II) sulfate [PMID 19549813]; cyclosporin A [PMID 20106945, 25562108]; dorsomorphin [PMID 27188386]; entinostat [PMID 26272509, 27188386]; gold molecular entity [PMID 34973136]; hydrogen peroxide [PMID 20044591]; ivermectin [PMID 32959892]; methyl methanesulfonate [PMID 23649840]; methylmercury chloride [PMID 27188386]; nickel sulfate [PMID 22714537]; panobinostat [PMID 26272509, 27188386]; paracetamol [PMID 21420995, 29067470]; paraquat [PMID 34097952]; quercetin [PMID 21632981]; testosterone [PMID 21592394]; thimerosal [PMID 27188386]; trichostatin A [PMID 24935251, 26272509, 27188386].
SLC18B1 is affected by urethane [PMID 28818685]; valproic acid [PMID 23179753, 24383497, 25979313, 26272509, 27188386, 28001369 and 1 more]; vorinostat [PMID 26272509, 27188386].